D-glycero-D-manno-heptose 7-phosphate biosynthesis in Helicobacter hepaticus (strain ATCC 51449 / 3B1)

Class: Carbohydrate biosynthesis

Sub-pathway: D-glycero-alpha-D-manno-heptose 7-phosphate and D-glycero-beta-D-manno-heptose 7-phosphate from sedoheptulose 7-phosphate
Step 1 of 1: Phosphoheptose isomerase, gene gmhA (HH_1531), UniProt Q7VFZ4, EC 5.3.1.28
  2 D-sedoheptulose 7-phosphate = D-glycero-alpha-D-manno-heptose 7-phosphate + D-glycero-beta-D-manno-heptose 7-phosphate [RHEA:27489]
  Cofactors: Zn(2+)
  Location: Cytoplasm
  Evidence for the pathway: by sequence model
